EC 1.8.3.1: sulfite oxidase

Class: Oxidoreductases (EC 1.-.-.-) > Acting on a sulfur group of donors (EC 1.8.-.-) > With oxygen as acceptor (EC 1.8.3.-)
Reaction catalysed:
- sulfite + O2 + H2O = sulfate + H2O2
Rhea reactions: sulfite + O2 + H2O = sulfate + H2O2 (RHEA:24600)
Cofactors recorded on its proteins: Mo-molybdopterin (7), heme b (6)
Pathways recorded on its proteins:
- Energy metabolism; sulfur metabolism (7)

Swiss-Prot proteins (7 in 7 organisms):
- Arabidopsis thaliana (Mouse-ear cress): SOX (Q9S850)
- Drosophila melanogaster (Fruit fly): shop (Q9VWP4)
- Gallus gallus (Chicken): SUOX (P07850)
- Homo sapiens (Human): SUOX (P51687)
- Macaca fascicularis (Crab-eating macaque) (Cynomolgus monkey): SUOX (Q60HD0)
- Mus musculus (Mouse): Suox (Q8R086)
- Rattus norvegicus (Rat): Suox (Q07116)
